Reaction: Hydroxylamine + Ethyl glutarate <-> Ethanol + Glutarylhydroxamate (SABIO-RK)

Rattus norvegicus: omega-amidase (EC 3.5.1.3).
  - Hydroxylamine + Ethyl glutarate => Ethanol + Glutarylhydroxamate; rate law Michaelis-Menten; pH 8, 30 °C; Km(Ethyl glutarate) 0.031 M, concentration(Hydroxylamine) 0.02 M, concentration(unknown compound) 0.04 mg/ml, Vmax 2e-05 mol s^-1 g^-1